Type: peptide

Targets:
- OT receptor [OXTR] (antagonist; pKd 9.6; human; PMID 11337500)
- V1A receptor [AVPR1A] (antagonist; pKd 9.3; human; PMID 11337500)

Ligand: d(CH2)5[Tyr(Me)2,Thr4,Phe(3125I,4N3)-NH29]OVT